Receptor: PLD2
Organism: Homo sapiens
Protein name: Phospholipase D2

Ligands in cell-cell communication lists:
1. ARF1 (ADP-ribosylation factor 1): listed by CellPhoneDB (via LIANA), CellTalkDB, EMBRACE (via LIANA), Guide to Pharmacology (via LIANA), LIANA consensus, LRdb, NicheNet v1, NicheNet v2, OmniPath ligrecextra, Ramilowski 2015, connectomeDB2020, iTALK; plasma membrane ligand; literature supported; stimulation; PMID 12519790, 10801846, 11373276
2. PI3 (Elafin): listed by CellTalkDB, LIANA consensus, LRdb, OmniPath ligrecextra, Ramilowski 2015, iTALK; putative; PMID 32196115
3. EGF (Pro-epidermal growth factor): listed by CellTalkDB, LIANA consensus; PMID 9837959
4. Oleic acid: listed by MEBOCOST; metabolite enzyme